Organism: Bifidobacterium breve DSM 20213
Source: RegPrecise 3
Regulator type: Transcription factor
Regulation mode: repressor
Size: 4 genes in 1 operons
Method: comparative genomics reconstruction; positions are relative to the first gene's start codon

Regulated operons:
Operon bglE-bglF-bglG-bglB
  Site: CAATCTACGCGGTTAGATTG at -52 (score 6.4)
  bglE (BIFBRE_00248): Beta-glucosides ABC transporter, substrate-binding protein
  bglF (BIFBRE_00249): Beta-glucosides ABC transporter, permease component 1
  bglG (BIFBRE_00250): Beta-glucosides ABC transporter, permease component 2
  bglB (BIFBRE_00251): Beta-glucosidase (EC 3.2.1.21)

Regulon: BglR regulon
Biological process: Beta-glucosides utilization
Effector: Beta-glucoside
Regulator family: LacI
Regulator locus tag: BIFBRE_00246
Regulog: BglR - Bifidobacteriaceae
